TNFAIP6 (Homo sapiens): relations recorded in Comparative Toxicogenomics Database
Gene-to-gene relations here were derived automatically, often by joining two papers through a shared chemical. They need not mean that one gene acts on the other.

TNFAIP6 changes the state of ITIH1 [PMID 25561734].
TNFAIP6 controls expression of CXCL1 [PMID 12401803]; IL1B [PMID 24912639, 26313688]; IL6 [PMID 24912639, 26313688]; LRRK2 [PMID 35773961]; SNCA [PMID 35773961]; STAT3 [PMID 35773961]; TNF [PMID 12401803, 24912639, 26313688].
TNFAIP6 has its expression controlled by FSHB; NOG [PMID 27188386]; SMAD2; SMAD3; TGFB1 [PMID 30165855].
TNFAIP6 has its state changed by ADRA1A [PMID 16768462, 20030735]; ADRA1B [PMID 16768462, 20030735]; ADRA1D [PMID 16768462, 20030735]; ADRA2A [PMID 16768462, 20030735]; ADRA2B [PMID 16768462, 20030735]; ADRA2C [PMID 16768462, 20030735]; AGT [PMID 16768462, 18331727]; AKT1 [PMID 16094411, 16768462]; ALB [PMID 12401803, 16642209]; ATP2B1 [PMID 16452157, 16768462]; ATP2B4 [PMID 16452157, 16768462]; BDKRB1 [PMID 16768462]; BDKRB2 [PMID 15363968, 16768462, 17571167, 18054572]; C5 [PMID 16768462, 19284563, 19346296]; CASR [PMID 16768462, 17041782, 19781536, 21562303]; CAV3 [PMID 16768462, 21294223]; CCL11 [PMID 10984371, 16768462]; CCL13 [PMID 10984371, 16768462]; CCL2 [PMID 10984371, 16768462, 16771778]; CCL5 [PMID 10984371, 16768462]; CCL7 [PMID 10984371, 16768462]; CCR10 [PMID 12055238, 16768462]; CCR4 [PMID 12055238, 16768462]; CCR8 [PMID 12055238, 16768462]; CCR9 [PMID 12055238, 16768462].
TNFAIP6 has its state changed by CD28 [PMID 14607919, 16768462]; CD44 [PMID 12401803]; CHRM1 [PMID 12456425, 16768462]; CHRNA7 [PMID 16768462, 21051662, 21715663]; CHRNB2 [PMID 16768462, 21715663]; CXCL10 [PMID 16768462, 25833952]; CXCL12 [PMID 10984371, 11872090, 16768462]; CXCL2 [PMID 16768462, 25833952]; CXCL5 [PMID 16768462, 25833952]; CXCL8 [PMID 10984371, 11298490, 15748943, 16768462]; CXCL9 [PMID 12517959, 16768462, 25833952]; CXCR1 [PMID 11298490, 12055238, 16768462]; CXCR2 [PMID 11298490, 16768462, 25833952]; CXCR3 [PMID 12055238, 12517959, 16768462, 25833952]; CXCR4 [PMID 12055238, 16768462]; CXCR5 [PMID 12055238, 16768462]; CYP2E1 [PMID 16768462, 19028543]; CYSLTR1 [PMID 8014876, 9934474, 10391245, 10462554, 10509933, 11093801 and 6 more]; CYSLTR2 [PMID 11093801, 16768462]; EDN1 [PMID 16768462, 19429182]; EGF [PMID 11527950, 16768462]; F2 [PMID 2125206, 16768462, 22244921]; F2RL1 [PMID 16768462, 16793902, 17571167]; F2RL3 [PMID 16702038, 16768462]; FSHB [PMID 12401803, 21520325].
TNFAIP6 has its state changed by GPBAR1 [PMID 16768462, 23022524]; HAS2 [PMID 11318944, 12401803]; HCAR3 [PMID 16768462, 19237584]; HRH1 [PMID 2419744, 11238657, 16768462, 19443731, 32061592]; HRH4 [PMID 11181941, 16768462, 17507084]; IFNG [PMID 16768462, 23747339, 26609140]; IL1B [PMID 11318944, 12401803, 16768462, 23747339]; IL6 [PMID 16768462, 24576911]; ITPR1 [PMID 16768462, 17241155]; KCNN4 [PMID 14985237, 16768462]; KDR [PMID 16768462]; KNG1 [PMID 10535458, 15363968, 16768462, 18054572]; LEP [PMID 10965932, 16768462]; OR1D2 [PMID 16768462, 21454470]; P2RX3 [PMID 12694404, 16768462]; P2RX7 [PMID 16768462]; P2RY1 [PMID 12694404, 16768462]; P2RY2 [PMID 16768462]; P2RY4 [PMID 12694404, 16768462]; PAFAH1B1 [PMID 15001556, 16768462]; PDGFB [PMID 16768462, 19576918]; PKD1 [PMID 15001556, 16768462]; PKD2 [PMID 15001556, 16768462]; PLA2G1B [PMID 15528384, 16768462]; PON2 [PMID 16141008, 16768462].
TNFAIP6 has its state changed by PRKCE [PMID 16768462, 16793902]; PRKD1 [PMID 15471852, 16768462]; PTGDR2 [PMID 16256979, 16768462]; PTGIR [PMID 16768462]; PTH [PMID 16094769, 16768462]; RAD50 [PMID 12401803, 21520325]; RYR1 [PMID 16372898, 16768462, 18719443, 19191329]; SCT [PMID 1220513, 16768462]; SLC11A2 [PMID 16768462, 23764342]; SLC30A10 [PMID 16768462, 22926781, 24576911, 26628504, 28860195]; SLC39A14 [PMID 16768462, 24576911, 28860195]; SLC40A1 [PMID 16768462, 22178646]; SMAD2 [PMID 12401803]; SMAD3 [PMID 12401803]; SPHK1 [PMID 16768462]; STIM1 [PMID 16768462, 18439569]; TF [PMID 8782865, 16768462]; TGFA [PMID 9263032, 11527950, 16768462]; TGFB1 [PMID 15703175, 16768462]; TLR4 [PMID 12401803, 31226360]; TNF [PMID 16768462, 18704935, 23747339, 26609140]; TRPA1 [PMID 16768462, 17314320, 17684094, 19507004]; TRPC1 [PMID 16768462, 24953315]; TRPC6 [PMID 11535132, 14551041, 16768462, 21562303]; TRPM2 [PMID 16768462, 22036725].
TNFAIP6 has its state changed by TRPM7 [PMID 16768462, 19515901, 30770447]; TRPV1 [PMID 11606325, 16597917, 16768462, 17332266, 17508023, 19602228]; TRPV2 [PMID 16768462]; TRPV4 [PMID 16768462, 18355916]; TRPV5 [PMID 16768462, 23747339]; TRPV6 [PMID 16768462, 17292493, 19996302, 21146870, 30170189]; UROD [PMID 16325539, 16768462]; VEGFA [PMID 14551041, 16768462, 30524369].
TNFAIP6 is affected by (-)-demecolcine [PMID 23649840]; 1,4-phenylenediamine [PMID 20713136]; 1-chloro-2,4-dinitrobenzene [PMID 17374397]; 17beta-estradiol [PMID 20660070, 25878060, 30165855]; 2,3,7,8-tetrachlorodibenzodioxine [PMID 21998131, 33387578]; 3,3',4,4',5-pentachlorobiphenyl [PMID 35618242]; 4,4'-sulfonyldiphenol [PMID 34979203]; Arsenic [PMID 16835338]; Arsenic Trioxide [PMID 19128835]; Ca ++ [PMID 16768462]; Copper [PMID 20971185]; Manganese [PMID 16768462]; N(alpha)-methyl-L-tryptophan [PMID 31054353]; N-methyl-4-phenylpyridinium [PMID 35773961]; Resveratrol [PMID 25866375, 25888808]; S-(1,2-dichlorovinyl)-L-cysteine [PMID 35811015]; SB 203580 [PMID 20660070]; Selenium [PMID 17293063]; Trihexyphenidyl [PMID 32816093]; Tungsten carbide [PMID 18078969]; Vincristine [PMID 23649840]; acetylsalicylic acid [PMID 15928584, 32816093]; aldehyde [PMID 25014914]; all-trans-retinoic acid [PMID 23724009, 33167477]; alpidem [PMID 32816093].
TNFAIP6 is affected by amodiaquine [PMID 32816093]; aristolochic acid A [PMID 33212167]; atrazine [PMID 18585445, 22378314, 31315571, 36841081]; benzene [PMID 21147609]; benzene-1,2,4-triol [PMID 24530881]; benzo[a]pyrene [PMID 20713471, 22178795, 27901495]; benzyl bromide [PMID 20713136]; beta-naphthoflavone [PMID 32858204]; bisphenol A [PMID 27685785]; butanal [PMID 26079696]; calcium dichloride [PMID 16768462]; cisplatin [PMID 27392435]; clavulanic acid [PMID 32816093]; cobalt atom [PMID 18078969]; cobalt(2+) sulfate [PMID 20713136]; crocidolite asbestos [PMID 24160326, 25351596, 25757056]; daidzein [PMID 16963248]; desferrioxamine B [PMID 32816093]; dexamethasone [PMID 25047013]; dobutamine [PMID 32816093]; dorsomorphin [PMID 27188386]; doxorubicin [PMID 29803840]; entacapone [PMID 32816093]; esmolol [PMID 32816093]; ethyl methanesulfonate [PMID 23649840].
TNFAIP6 is affected by eugenol [PMID 17374397, 20713136]; fludrocortisone [PMID 32816093]; flutamide [PMID 32816093]; formaldehyde [PMID 23649840]; genistein [PMID 16963248]; glycitein [PMID 16963248]; gold molecular entity [PMID 34973136]; hyaluronic acid; hydrogen peroxide [PMID 32949572]; irinotecan [PMID 15956246]; isoprenaline [PMID 32816093]; levofloxacin [PMID 32816093]; lipopolysaccharide [PMID 15860229, 16415329, 18192897, 31059760, 35811015]; magnesium atom [PMID 16768462]; magnesium dichloride [PMID 16768462]; malathion [PMID 37047231]; manganese(II) chloride [PMID 16768462]; mercury dibromide [PMID 27188386]; methyl methanesulfonate [PMID 23649840]; methylisothiazolinone [PMID 31629900]; methylmercury chloride [PMID 23458150, 28001369]; naphthoquinone [PMID 23811387]; nebivolol [PMID 17467819]; nevirapine [PMID 32816093]; nickel atom [PMID 24768652, 25583101].
TNFAIP6 is affected by nickel dichloride [PMID 17312168]; nickel sulfate [PMID 17374397, 20713136]; ozone [PMID 35430440]; paracetamol [PMID 31059760, 33387578]; pentanal [PMID 26079696]; pepstatin A [PMID 20660070]; peptidoglycan [PMID 15860229]; phenylmercury acetate [PMID 26272509, 27188386]; pioglitazone [PMID 32816093]; pirprofen [PMID 32816093]; procyclidine [PMID 32816093]; progesterone [PMID 18070364, 20660070]; propanal [PMID 26079696]; silicon dioxide [PMID 25351596, 25895662]; sodium arsenite [PMID 12016162]; sodium dodecyl sulfate [PMID 20713136]; thapsigargin [PMID 22378314]; trazodone [PMID 32816093]; troglitazone [PMID 19140230, 32816093]; tunicamycin [PMID 22378314]; valproic acid [PMID 32816093]; zafirlukast [PMID 32816093]; zoledronic acid [PMID 20977926].
TNFAIP6 is in a complex with ITIH1; ITIH2.